galloylated catechin biosynthesis

Organisms with evidence: Quercus robur
Source: MetaCyc

Reactions in order:
1. UDP-α-D-glucose + gallate => 1-O-galloyl-β-D-glucose + UDP (EC 2.4.1.136; GALLATE-1-BETA-GLUCOSYLTRANSFERASE-RXN)
   enzyme: gallate-1-β-glucosyltransferase, gene not recorded
   enzyme: gallate 1-β-glucosyltransferase, gene not recorded
   enzyme: gallate-1-beta-glucosyltransferase [Quercus robur], encoded by UGT84A13
2. 1-O-galloyl-β-D-glucose + (-)-epigallocatechin => (-)-epigallocatechin-3-O-gallate + D-glucopyranose (EC 2.3.1.-; RXN-15318)
   enzyme: epigallocatechin: 1-O-galloyl-β-D-glucose O-galloyltransferase, gene not recorded (protein ECGT subunit 2 + ECGT subunit 1); inhibited by mercuric chloride, deoxycholate, phenylmethanesulfonyl fluoride
3. (-)-epigallocatechin-3-O-gallate => (-)-gallocatechin-3-O-gallate (RXN-15319)
   no enzyme is linked to this step in the database
4. 1-O-galloyl-β-D-glucose + (-)-epicatechin => (-)-epicatechin-3-O-gallate + D-glucopyranose (EC 2.3.1.-; RXN-15320)
   enzyme: epicatechin:1-O-galloyl-β-D-glucose O-galloyltransferase, gene not recorded (protein ECGT subunit 2 + ECGT subunit 1); inhibited by phenylmethanesulfonyl fluoride, mercuric chloride, deoxycholate
   follows step 1

Genes (1): UGT84A13

Identifier: PWY-7448
Pathway class: Flavonol Biosynthesis
Linked pathways: gallate -> gallate biosynthesis
Expected taxonomic range: Magnoliopsida
Expected taxonomic range: Magnoliopsida
